A mathematical model

Component total_concs
  values: mostot = 0.003 micromolar, e1tot = 0.0003 micromolar, e2tot = 0.0003 micromolar, mektot = 1.2 micromolar, mekpasetot = 0.0003 micromolar, mapktot = 1.2 micromolar, mapkpasetot = 0.12 micromolar
Component rate_constants
  values: a1 = 1000 second order rate constant units, a2 = 1000 second order rate constant units, a3 = 1000 second order rate constant units, a4 = 1000 second order rate constant units, a5 = 1000 second order rate constant units, a6 = 1000 second order rate constant units, a7 = 1000 second order rate constant units, a8 = 1000 second order rate constant units, a9 = 1000 second order rate constant units, a10 = 1000 second order rate constant units, d1 = 150 first order rate constant units, d2 = 150 first order rate constant units, d3 = 150 first order rate constant units, d4 = 150 first order rate constant units, d5 = 150 first order rate constant units, d6 = 150 first order rate constant units, d7 = 150 first order rate constant units, d8 = 150 first order rate constant units, d9 = 150 first order rate constant units, d10 = 150 first order rate constant units, k1 = 150 first order rate constant units, k2 = 150 first order rate constant units, k3 = 150 first order rate constant units, k4 = 150 first order rate constant units, k5 = 150 first order rate constant units, k6 = 150 first order rate constant units, k7 = 150 first order rate constant units, k8 = 150 first order rate constant units, k9 = 150 first order rate constant units, k10 = 150 first order rate constant units, l1 = 990 second order rate constant units, l2 = 990 second order rate constant units, l3 = 990 second order rate constant units, l4 = 990 second order rate constant units, l5 = 990 second order rate constant units, l6 = 990 second order rate constant units, l7 = 990 second order rate constant units, l8 = 990 second order rate constant units, l9 = 990 second order rate constant units, l10 = 990 second order rate constant units
Component mos
  values: mos = 0.003 micromolar
  d(mos)/dtime = (-a1) * (mostot - mosstar - mose1 - mosstare2 - mekmosstar - mekstarmosstar) * (e1tot - mose1) + d1 * mose1 + k2 * mosstare2 - l2 * (mostot - mosstar - mose1 - mosstare2 - mekmosstar - mekstarmosstar) * (e2tot - mosstare2)
Component mose1
  values: mose1 = 0 micromolar
  d(mose1)/dtime = a1 * (mostot - mosstar - mose1 - mosstare2 - mekmosstar - mekstarmosstar) * (e1tot - mose1) - (d1 + k1) * mose1 + l1 * mosstar * (e1tot - mose1)
Component mosstar
  values: mosstar = 0 micromolar
  d(mosstar)/dtime = (-a2) * mosstar * (e2tot - mosstare2) + d2 * mosstare2 + k1 * mose1 + (k3 + d3) * mekmosstar - a3 * mosstar * (mektot - mekstar - mekstarstar - mekstarmekpase - mekstarstarmekpase - mekmosstar - mekstarmosstar - mapkmekstarstar - mapkstarmekstarstar) + (k5 + d5) * mekstarmosstar - a5 * mekstar * mosstar - l1 * mosstar * (e1tot - mose1) - l3 * mekstar * mosstar - l5 * mekstarstar * mosstar
Component mosstare2
  values: mosstare2 = 0 micromolar
  d(mosstare2)/dtime = a2 * mosstar * (e2tot - mosstare2) - (d2 + k2) * mosstare2 + l2 * (mostot - mosstar - mose1 - mosstare2 - mekmosstar - mekstarmosstar) * (e2tot - mosstare2)
Component mek
  values: mek = 1.2 micromolar
  d(mek)/dtime = (-a3) * (mektot - mekstar - mekstarstar - mekstarmekpase - mekstarstarmekpase - mekmosstar - mekstarmosstar - mapkmekstarstar - mapkstarmekstarstar) * mosstar + d3 * mekmosstar + k4 * mekstarmekpase - l4 * (mektot - mekstar - mekstarstar - mekstarmekpase - mekstarstarmekpase - mekmosstar - mekstarmosstar - mapkmekstarstar - mapkstarmekstarstar) * (mekpasetot - mekstarmekpase - mekstarstarmekpase)
Component mekmosstar
  values: mekmosstar = 0 micromolar
  d(mekmosstar)/dtime = a3 * (mektot - mekstar - mekstarstar - mekstarmekpase - mekstarstarmekpase - mekmosstar - mekstarmosstar - mapkmekstarstar - mapkstarmekstarstar) * mosstar - (d3 + k3) * mekmosstar + l3 * mekstar * mosstar
Component mekstar
  values: mekstar = 0 micromolar
  d(mekstar)/dtime = (-a4) * mekstar * (mekpasetot - mekstarmekpase - mekstarstarmekpase) + d4 * mekstarmekpase + k3 * mekmosstar + k6 * mekstarstarmekpase + d5 * mekstarmosstar - (a5 + l3) * mekstar * mosstar
Component mekstarmekpase
  values: mekstarmekpase = 0 micromolar
  d(mekstarmekpase)/dtime = a4 * mekstar * (mekpasetot - mekstarmekpase - mekstarstarmekpase) - (d4 + k4) * mekstarmekpase + l4 * (mektot - mekstar - mekstarstar - mekstarmekpase - mekstarstarmekpase - mekmosstar - mekstarmosstar - mapkmekstarstar - mapkstarmekstarstar) * (mekpasetot - mekstarmekpase - mekstarstarmekpase)
Component mekstarmosstar
  values: mekstarmosstar = 0 micromolar
  d(mekstarmosstar)/dtime = a5 * mekstar * mosstar - (d5 + k5) * mekstarmosstar + l5 * mekstarstar * mosstar
Component mekstarstar
  values: mekstarstar = 0 micromolar
  d(mekstarstar)/dtime = k5 * mekstarmosstar - a6 * mekstarstar * (mekpasetot - mekstarmekpase - mekstarstarmekpase) + d6 * mekstarstarmekpase - a7 * mekstarstar * (mapktot - mapkstar - mapkstarstar - mapkstarmapkpase - mapkstarstarmapkpase - mapkmekstarstar - mapkstarmekstarstar) + (d7 + k7) * mapkmekstarstar + (d9 + k9) * mapkstarmekstarstar - a9 * mapkstar * mekstarstar + l5 * mekstarstar * mosstar - l7 * mekstarstar * mapkstar
Component mekstarstarmekpase
  values: mekstarstarmekpase = 0 micromolar
  d(mekstarstarmekpase)/dtime = a6 * mekstarstar * (mekpasetot - mekstarmekpase - mekstarstarmekpase) - (d6 + k6) * mekstarstarmekpase + l6 * mekstar * (mekpasetot - mekstarmekpase - mekstarstarmekpase)
Component mapk
  values: mapk = 1.2 micromolar
  d(mapk)/dtime = (-a7) * (mapktot - mapkstar - mapkstarstar - mapkstarmapkpase - mapkstarstarmapkpase - mapkmekstarstar - mapkstarmekstarstar) * mekstarstar + d7 * mapkmekstarstar + k8 * mapkstarmapkpase - l8 * mapk * (mapkpasetot - mapkstarmapkpase - mapkstarstarmapkpase)
Component mapkmekstarstar
  values: mapkmekstarstar = 0 micromolar
  d(mapkmekstarstar)/dtime = a7 * (mapktot - mapkstar - mapkstarstar - mapkstarmapkpase - mapkstarstarmapkpase - mapkmekstarstar - mapkstarmekstarstar) * mekstarstar - (d7 + k7) * mapkmekstarstar + l7 * mekstarstar * mapkstar
Component mapkstar
  values: mapkstar = 0 micromolar
  d(mapkstar)/dtime = k7 * mapkmekstarstar - a8 * mapkstar * (mapkpasetot - mapkstarmapkpase - mapkstarstarmapkpase) + d8 * mapkstarmapkpase - a9 * mapkstar * mekstarstar + d9 * mapkstarmekstarstar + k10 * mapkstarstarmapkpase - l7 * mekstarstar * mapkstar - l10 * mapkstar * (mapkpasetot - mapkstarmapkpase - mapkstarstarmapkpase)
Component mapkstarmekstarstar
  values: mapkstarmekstarstar = 0 micromolar
  d(mapkstarmekstarstar)/dtime = a9 * mapkstar * mekstarstar - (d9 + k9) * mapkstarmekstarstar + l9 * mapkstarstar * mekstarstar
Component mapkstarstar
  values: mapkstarstar = 0 micromolar
  d(mapkstarstar)/dtime = (-a10) * mapkstarstar * (mapkpasetot - mapkstarmapkpase - mapkstarstarmapkpase) + d10 * mapkstarstarmapkpase + k9 * mapkstarmekstarstar - l9 * mapkstarstar * mekstarstar
Component mapkstarmapkpase
  values: mapkstarmapkpase = 0 micromolar
  d(mapkstarmapkpase)/dtime = a8 * mapkstar * (mapkpasetot - mapkstarmapkpase - mapkstarstarmapkpase) - (d8 + k8) * mapkstarmapkpase + l8 * (mapktot - mapkstar - mapkstarstar - mapkstarmapkpase - mapkstarstarmapkpase - mapkmekstarstar - mapkstarmekstarstar) * (mapkpasetot - mapkstarmapkpase - mapkstarstarmapkpase)
Component mapkstarstarmapkpase
  values: mapkstarstarmapkpase = 0 micromolar
  d(mapkstarstarmapkpase)/dtime = a10 * mapkstarstar * (mapkpasetot - mapkstarmapkpase - mapkstarstarmapkpase) - (d10 + k10) * mapkstarstarmapkpase + l10 * mapkstar * (mapkpasetot - mapkstarmapkpase - mapkstarstarmapkpase)

This is The Mitogen-Activated Protein Kinase (MAPK) Cascade (CellML model, repository Mehran-AG/CellML_Model_Verification).

Publication: PMID 8816754

This CellML model runs in both OpenCell and COR to reproduce the results given by running the Mathematica description of the model (provided by the original model author) using the Mathematica NDSolve integration algorithm. The units have been checked and they are consistent.
ABSTRACT: The mitogen-activated protein kinase (MAPK) cascade is a highly conserved series of three protein kinases implicated in diverse biological processes. Here we demonstrate that the cascade arrangement has unexpected consequences for the dynamics of MAPK signaling. We solved the rate equations for the cascade numerically and found that MAPK is predicted to behave like a highly cooperative enzyme, even though it was not assumed that any of the enzymes in the cascade were regulated cooperatively. Measurements of MAPK activation in Xenopus oocyte extracts confirmed this prediction. The stimulus/response curve of the MAPK was found to be as steep as that of a cooperative enzyme with a Hill coefficient of 4-5, well in excess of that of the classical allosteric protein hemoglobin. The shape of the MAPK stimulus/ response curve may make the cascade particularly appropriate for mediating processes like mitogenesis, cell fate induction, and oocyte maturation, where a cell switches from one discrete state to another.
The original paper reference is cited below:
Ultrasensitivity in the mitogen-activated protein cascade, Chi-Ying F. Huang and James E. Ferrell, Jr., 1996, Proc. Natl. Acad. Sci. USA , 93, 10078-10083. PubMed ID: 8816754